6,7-dihydro-1,1,2,3,3-pentamethyl-4-(5H)indanone
Oncorhynchus mykiss, Comparative Toxicogenomics Database, MeSH C110694

Effects on cell and tissue processes:
- [6,7-dihydro-1,1,2,3,3-pentamethyl-4-(5H)indanone co-treated with galaxolide] results in increased cell death, in Gonads, Cell Line (PMID 22718253)
- 6,7-dihydro-1,1,2,3,3-pentamethyl-4-(5H)indanone results in increased cell death, in Gonads, Cell Line (PMID 22718253)
- [bisphenol A co-treated with Ethinyl Estradiol co-treated with 6,7-dihydro-1,1,2,3,3-pentamethyl-4-(5H)indanone co-treated with galaxolide] results in increased cell death, in Gonads, Cell Line (PMID 22718253)
- [6,7-dihydro-1,1,2,3,3-pentamethyl-4-(5H)indanone co-treated with galaxolide] results in decreased cell growth, in Gonads, Cell Line (PMID 22718253)
- 6,7-dihydro-1,1,2,3,3-pentamethyl-4-(5H)indanone results in decreased cell growth, in Gonads, Cell Line (PMID 22718253)
- [bisphenol A co-treated with Ethinyl Estradiol co-treated with 6,7-dihydro-1,1,2,3,3-pentamethyl-4-(5H)indanone co-treated with galaxolide] results in decreased cell growth, in Gonads, Cell Line (PMID 22718253)
